POC4 (SGD:S000006065)
GO-CAM causal activity model. Organism: Saccharomyces cerevisiae S288C.

Annotated activities:
- POC4 acts in chaperone-mediated protein complex assembly [PMID 18278055]
- POC4 has no recorded molecular function [GO_REF:0000015]
- POC4 acts in proteasome assembly [PMID 18260085]
- POC4 acts in chaperone-mediated protein complex assembly (output proteasome core complex) [PMID 17707236]
Other statements:
- POC4 (located in cytoplasm) [PMID 14562095]
- POC4 (located in nucleus) [PMID 17707236]